MNXR199965: reaction in the MetaNetX namespace

Reaction: myxochelin aldehyde intermediate (MNXM1559852) + a holo-[MxcG non-ribosomal peptide synthase] (MNXM1563001) + NADP(+) (MNXM5) = N1,N6-(di-2,3-dihydroxybenzoyl)-L-lysyl-[MxcG non-ribosomal peptide synthase] (MNXM1563006) + H(+) (MNXM1) + NADPH (MNXM738702)
Mass and charge balanced.
Compounds:
- myxochelin aldehyde intermediate (MNXM1559852; metacycM:CPD-25916), C20H22N2O7, charge 0, SMILES O=C[C@H](CCCCNC(=O)C1=C(O)C(O)=CC=C1)NC(=O)C1=C(O)C(O)=CC=C1
- a holo-[MxcG non-ribosomal peptide synthase] (MNXM1563001; metacycM:MxcG), C14H25N3O8PS*2, charge -1, SMILES [*]N[C@@H](COP(=O)([O-])OCC(C)(C)[C@@H](O)C(=O)NCCC(=O)NCCS)C([*])=O
- NADP(+) (MNXM5; chebi:58349), C21H25N7O17P3, charge -3, SMILES NC(=O)C1=CC=C[N+]([C@@H]2O[C@H](COP(=O)([O-])OP(=O)([O-])OC[C@H]3O[C@@H](N4C=NC5=C4N=CN=C5N)[C@H](OP(=O)([O-])[O-])[C@@H]3O)[C@@H](O)[C@H]2O)=C1
- N1,N6-(di-2,3-dihydroxybenzoyl)-L-lysyl-[MxcG non-ribosomal peptide synthase] (MNXM1563006; metacycM:N-N-di23-DHB-Lysyl-MxcG), C34H45N5O15PS*2, charge -1, SMILES [*]N[C@@H](COP(=O)([O-])OCC(C)(C)[C@@H](O)C(=O)NCCC(=O)NCCSC(=O)[C@H](CCCCNC(=O)C1=CC=CC(O)=C1O)NC(=O)C1=CC=CC(O)=C1O)C([*])=O
- H(+) (MNXM1; mnx:PROTON), H, charge 1, SMILES [H+]
- NADPH (MNXM738702; chebi:57783), C21H26N7O17P3, charge -4, SMILES NC(=O)C1=CN([C@@H]2O[C@H](COP(=O)([O-])OP(=O)([O-])OC[C@H]3O[C@@H](N4C=NC5=C4N=CN=C5N)[C@H](OP(=O)([O-])[O-])[C@@H]3O)[C@@H](O)[C@H]2O)C=CC1

The same reaction in each source database:
- MetaCyc RXN-23313: N1,N6-(di-2,3-dihydroxybenzoyl)-L-lysyl-[MxcG non-ribosomal peptide synthase] + NADPH + H+ => myxochelin aldehyde intermediate + a holo-[MxcG non-ribosomal peptide synthase] + NADP+
